Lipoteichoic acid biosynthesis in Streptococcus pneumoniae serotype 19F (strain G54)

Class: Cell wall biogenesis

Member: D-alanyl carrier protein, gene dltC (SPG_2116), UniProt B5E3R6
  Location: Cytoplasm
  Function: Carrier protein involved in the D-alanylation of lipoteichoic acid (LTA). The loading of thioester-linked D-alanine onto DltC is catalyzed by D-alanine--D-alanyl carrier protein ligase DltA. The DltC-carried D-alanyl group is further transferred to cell membrane phosphatidylglycerol (PG) by forming an ester bond, probably catalyzed by DltD. D-alanylation of LTA plays an important role in modulating the properties of the cell wall in Gram-positive bacteria, influencing the net charge of the cell wall.
  Evidence for the pathway: by sequence model
